nucb2a (ZFIN:ZDB-GENE-030826-14)
GO-CAM causal activity model. Organism: Danio rerio.

Annotated activities:
- nucb2a acts causally upstream of or within response to food [direct assay: PMID 26892993]